Reaction: AH2 (MNXM1102421) + prostaglandin H2 (MNXM730289) = prostaglandin F2alpha (MNXM1364070) + A (MNXM35)
Not balanced or not checked.

The same reaction in each source database:
- ModelSEED: Prostaglandin H2 + AH2 = PGF2a + A

Names: R02264

Source identifiers: ModelSEED rxn15318
MetaNetX MNXR173288
